PLEKHG2 (Homo sapiens): relations recorded in Comparative Toxicogenomics Database
This database curates links between chemicals and genes. Its gene-to-gene pairs are inferred by rule, often only because both genes are linked to the same chemical, so the cited papers may not show a direct effect.

PLEKHG2 is affected by (+)-catechin [PMID 24763279]; 17beta-estradiol [PMID 31614463]; CGP 52608 [PMID 28238834]; FR900359 [PMID 37730182]; N(alpha)-methyl-L-tryptophan [PMID 31054353]; aristolochic acid A [PMID 33212167]; benzo[a]pyrene [PMID 22228805, 27901495, 32234424]; cadmium atom [PMID 35301059]; caffeine [PMID 35688186]; cisplatin [PMID 27392435]; coumarin [PMID 35688186]; diazinon [PMID 22964155]; dicrotophos [PMID 28302478]; formaldehyde [PMID 27905399]; genistein [PMID 22228119]; ozone [PMID 35430440]; potassium chromate [PMID 22714537]; quercetin [PMID 21632981]; valproic acid [PMID 25979313, 29154799].
PLEKHG2 is in a complex with RORA.